Quinovose (cpd05266) in ModelSEED biochemistry

formula C6H12O5, charge 0, mass 164.0; SMILES C[C@H]1O[C@H](O)[C@H](O)[C@@H](O)[C@@H]1O; InChIKey SHZGCJCMOBCMKK-DVKNGEFBSA-N

Synonyms: 6-deoxy-alpha-D-glucose; alpha-D-Quinovopyranose; alpha-D-quinovopyranose; alpha-D-quinovose

KEGG C08352; MetaCyc CPD-10543

Formed in:
- H2O [inside] + ATP [inside] + Quinovose [outside] => ADP [inside] + Phosphate [inside] + H+ [inside] + Quinovose [inside] (rxn18369, EC 3.6.3.17)
- Quinovose [outside] <=> Quinovose [inside] (rxn29387)
- H+ [outside] + Quinovose [outside] <=> H+ [inside] + Quinovose [inside] (rxn29560)